A scenario is the conversion of a defined substrate into a defined product. Each reaction list is pooled over the scenarios named above it and their alternative paths, so a single conversion may use only some of its reactions.

Scenarios: Dihydrofolate to Tetrahydrofolate; Folate to Tetrahydrofolate; GTP and Chorismate to Tetrahydrofolate (3 paths)
  H2O + GTP => PPi + H+ + GMP (EC 3.6.1.19, 3.6.1.8)
  H2O + GTP <=> Formamidopyrimidine nucleoside triphosphate (EC 3.5.4.16)
  H2O + Formamidopyrimidine nucleoside triphosphate <=> Formate + H+ + 2,5-Diaminopyrimidine nucleoside triphosphate (EC 3.5.4.16)
  2,5-Diaminopyrimidine nucleoside triphosphate <=> 2,5-Diamino-6-(5'-triphosphoryl-3',4'-trihydroxy-2'-oxopentyl)- amino-4-oxopyrimidine (EC 3.5.4.16)
  2,5-Diamino-6-(5'-triphosphoryl-3',4'-trihydroxy-2'-oxopentyl)- amino-4-oxopyrimidine => H2O + 7,8-Dihydroneopterin 3'-triphosphate (EC 3.5.4.16)
  3 H2O + 7,8-Dihydroneopterin 3'-triphosphate => 3 Phosphate + 2 H+ + Dihydroneopterin (EC 3.1.3.1)
  Dihydroneopterin <=> Glycolaldehyde + 6-hydroxymethyl dihydropterin (EC 4.1.2.25)
  ABEE + 6-hydroxymethyl dihydropterin <=> H2O + Dihydropteroate (EC 2.5.1.15)
  ATP + L-Glutamate + Dihydropteroate <=> ADP + Phosphate + H+ + Dihydrofolate (EC 6.3.2.12, 6.3.2.17)
  NADP + Dihydrofolate <=> NADPH + H+ + Folate (EC 1.5.1.3)
  H2O + UTP => PPi + H+ + UMP (EC 3.6.1.19, 3.6.1.8)
  H2O + ITP => PPi + H+ + IMP (EC 3.6.1.-, 3.6.1.19, 3.6.1.8)
  H2O + Glycine + 5-10-Methylenetetrahydrofolate <=> L-Serine + Tetrahydrofolate (EC 2.1.2.1)
  NADP + Tetrahydrofolate <=> NADPH + H+ + Dihydrofolate (EC 1.5.1.3)
  NADP + 5-10-Methylenetetrahydrofolate <=> NADPH + 5-10-Methenyltetrahydrofolate (EC 1.5.1.5)
  H2O + 5-10-Methenyltetrahydrofolate <=> H+ + 10-Formyltetrahydrofolate (EC 3.5.4.9)
  ATP + Formate + Tetrahydrofolate <=> ADP + Phosphate + 10-Formyltetrahydrofolate (EC 6.3.4.3)
  L-Glutamine + Chorismate <=> L-Glutamate + ADC (EC 2.6.1.85)
  ATP + L-Glutamate + Tetrahydrofolate <=> ADP + Phosphate + H+ + THF-L-glutamate (EC 6.3.2.17)
  H2O + dGTP => PPi + H+ + dGMP (EC 3.6.1.-, 3.6.1.19)
  H2O + dUTP => PPi + H+ + dUMP (EC 3.6.1.19, 3.6.1.23)
  5-10-Methylenetetrahydrofolate + dUMP => dTMP + Dihydrofolate (EC 2.1.1.45)
  H2O + XTP => PPi + H+ + XMP (EC 3.6.1.-, 3.6.1.19, 3.6.1.66)
  H2O + dITP => PPi + H+ + dIMP (EC 3.6.1.-, 3.6.1.19)
  ABEE + 2-Amino-4-hydroxy-6-hydroxymethyl-7-8-dihydropteridinediphosphate => PPi + Dihydropteroate (EC 2.5.1.15)
  ATP + 6-hydroxymethyl dihydropterin <=> AMP + H+ + 2-Amino-4-hydroxy-6-hydroxymethyl-7-8-dihydropteridinediphosphate (EC 2.7.6.3)
  H2O + Dihydroneopterin phosphate => Phosphate + Dihydroneopterin (EC 3.6.1.-)
  H2O + 7,8-Dihydroneopterin 3'-triphosphate => PPi + H+ + Dihydroneopterin phosphate (EC 3.6.1.-, 3.6.1.67)
  ADC => Pyruvate + H+ + ABEE (EC 4.1.3.38)

These steps belong to the SEED subsystem Folate Biosynthesis.